Type: chemical
Organism: Homo sapiens

Targets:
1. [this chemical] down-regulates the activity of AHR-ARNT (complex) by chemical inhibition. PMID 17012224

Regulator: kaempferol
Identifier: CHEBI:28499